AMP biosynthesis via salvage pathway in Trichormus variabilis (strain ATCC 29413 / PCC 7937) (Anabaena variabilis)

Class: Purine metabolism

Sub-pathway: AMP from adenine
Step 1 of 1: Adenine phosphoribosyltransferase, gene apt (Ava_2470), UniProt Q3MAA1, EC 2.4.2.7
  AMP + diphosphate = 5-phospho-alpha-D-ribose 1-diphosphate + adenine [RHEA:16609]
  Location: Cytoplasm
  Evidence for the pathway: by sequence model
